L1cam
Organism: Mus musculus
Protein name: Neural cell adhesion molecule L1

Ligands in cell-cell communication lists:
- L1cam (Neural cell adhesion molecule L1): listed by Baccin 2020, CellChatDB v2, ConnectomeDB2025, NicheNet v1; L1CAM signalling; cell-cell contact; inferred from the human pair; membrane ligand; curators' verdict: correct; PMID 18701456, 22983139
- Ncam1 (Neural cell adhesion molecule 1): listed by Baccin 2020, CellChatDB v2, NicheNet v1; NCAM signalling; cell-cell contact; KEGG: mmu04514; predicted; membrane ligand; curators' verdict: correct
- Alcam (CD166 antigen): listed by Baccin 2020, ConnectomeDB2025; membrane ligand; curators' verdict: correct; PMID 31300520, 22983139
- Cd24a: listed by ConnectomeDB2025, NicheNet v1; predicted; PMID 11283023, 9048906
- Cntn2 (Contactin-2): listed by CellChatDB v2, NicheNet v1; CNTN signalling; cell-cell contact; KEGG: mmu04514
- Cd9 (CD9 antigen): listed by Baccin 2020; membrane ligand; curators' verdict: correct; PMID 8838570
- Egfr (Epidermal growth factor receptor): listed by Baccin 2020; most lists have ligand and receptor the other way round; membrane ligand; curators' verdict: incorrect
- Erbb2 (Receptor tyrosine-protein kinase erbB-2): listed by Baccin 2020; most lists have ligand and receptor the other way round; membrane ligand; curators' verdict: not expressed
- Erbb3 (Receptor tyrosine-protein kinase erbB-3): listed by Baccin 2020; most lists have ligand and receptor the other way round; membrane ligand; curators' verdict: incorrect
- Itga5+Itgb1: listed by Baccin 2020; membrane ligand; curators' verdict: correct; PMID 16988024
- Itgb1 (Integrin beta-1): listed by NicheNet v1; predicted
- Lama1 (Laminin subunit alpha-1): listed by NicheNet v1; predicted
- Lamb1 (Laminin subunit beta-1): listed by NicheNet v1; predicted
- Ncam2 (Neural cell adhesion molecule 2): listed by CellChatDB v2; NCAM signalling; cell-cell contact; KEGG: mmu04514
- Ncan (Neurocan core protein): listed by ConnectomeDB2025; inferred from the human pair; PMID 10934197
- Ptprz1 (Receptor-type tyrosine-protein phosphatase zeta): listed by Baccin 2020; membrane ligand; curators' verdict: correct; PMID 9117260
- Sema3a (Semaphorin-3A): listed by ConnectomeDB2025; PMID 15121181